Kinase: CAMKK2 (calcium/calmodulin dependent protein kinase kinase 2)
Organism: Homo sapiens
Source: PhosphoSitePlus kinase-substrate dataset
Notation: residue and position, then seven residues on each side, with modifiable residues in lower case

Substrates (5):
- AKT1 (AKT serine/threonine kinase 1): T308 kDGAtMKtFCGtPEy in Pkinase (in vitro)
- CAMKK2 (calcium/calmodulin dependent protein kinase kinase 2): T85 GQEVPLDtSGSQARP (in vivo and in vitro)
- PRKAA1 (protein kinase AMP-activated catalytic subunit alpha 1): T183 sDGEFLRtsCGsPNy in Pkinase (in vivo and in vitro)
- PRKAA2 (protein kinase AMP-activated catalytic subunit alpha 2): T172 sDGEFLRtsCGsPNy in Pkinase (in vivo and in vitro)
- SIRT1 (sirtuin 1): S47 DGPGLERsPGEPGGA (in vivo and in vitro); S27 ADREAAssPAGEPLR (in vivo and in vitro)
